A biochemical reaction

Equation
Nicotine + 2 Ferricytochrome c <=> N-Methylmyosmine + 2 Ferrocytochrome c + 2 H+

Compounds
- H+ (C00080, H)
- Ferricytochrome c (C00125, C42H44FeN8O8S2R4)
- Ferrocytochrome c (C00126, C42H44FeN8O8S2R4)
- Nicotine (C00745, C10H14N2)
- N-Methylmyosmine (C21154, C10H12N2)

Pathways
- Nicotinate and nicotinamide metabolism (map00760)
- Metabolic pathways (map01100)
- Microbial metabolism in diverse environments (map01120)

Modules
- Nicotine degradation, pyrrolidine pathway, nicotine => succinate semialdehyde (M00811)

Name of this reaction: (S)-nicotine:cytochrome c oxidoreductase (N-methylmimosine-forming)
KEGG reaction R11175

Enzymes
- nicotine dehydrogenase (EC 1.4.2.2)
- (EC 1.5.3.-)

Orthologs
- nicotine dehydrogenase (nox, nicA2, K20169)

Comment
- the first step of two-step reaction (see R11177, R11175+R11176)

Cross-references
- RHEA: 73658

References
- Tang H et al. Systematic unraveling of the unsolved pathway of nicotine degradation in Pseudomonas. PLoS Genet 9:e1003923 (2013) PMID:24204321
